Nicosulfuron: biotransformation pathway (enviPath, EAWAG-SOIL)

Nicosulfuron was moderately persistent in soils when treated at the proposed field rate (60 g/ha); there was no obvious correlation between DT50 and soil pH in these particular studies, although the studies may be criticised as a limited pH range was used (pH range 5.3 – 6.6). Aqueous hydrolysis studies show that nicosulfuron degrades much quicker in acidic conditions compared with neutral or alkali conditions. Degradation produced five polar metabolites, the maximum amounts seen in the route of degradation studies were: 14.4 % AR HMUD, 7.2 % AR ADMP, 21.5 % AR ASDM, 26.8 % AR AUSN and 11 % AR UCSN. The maximum accumulation of unextracted residues at 112 days was 45.9 % AR with little difference between radio labelling position. Mineralisation to CO2 (16.8 % AR at 112 days) was evident in the studies with [14C pyrimidine] nicosulfuron, considerably less [14C]CO2 was evolved in studies with the [14C pyridine] labelled study (1.3 % AR at 112 days). The sequence of metabolite accumulation is consistent with an initial demethylation of a pyrimidinyl methyoxy group to form HMUD (maximum 14 %) followed by cleavage of the pyrimidinyl ring to produce AUSN (maximum 27 %) and UCSN (maximum 11 %). These latter two compounds were characterised in this study as major metabolites in the pyridine labelled study and may have accounted for a part of the uncharacterised polar metabolites in this study. Additionally, ASDM (maximum 22 %) produced by cleavage of the sulfonylurea bridge, was identified in the pyridine labelled study as a major metabolite. ADMP (maximum 7.2 %), which is also produced by cleavage of the sulfonylurea bridge was found in studies conducted with [14C pyrimidine] labelled nicosulfuron, although this never accumulated to >5 % on two consecutive time points in the route of degradation study. In the rate of degradation studies (Mamouni & Galicia, 1991) ADMP accumulated to a maximum of 26.9 % in one study and therefore must be regarded as a major metabolite.